Organism: Pseudomonas entomophila L48
Source: RegPrecise 3
Regulator type: RNA regulatory element
Size: 1 genes in 1 operons
Method: comparative genomics reconstruction; positions are relative to the first gene's start codon

Regulated operons:
Operon ykkC1
  Element: ACTGTGAGGACGACC... at -77 (score 41.2)
  ykkC1 (PSEEN1409): Quaternary ammonium compound-resistance protein sugE

Regulon: mini-ykkC regulon
Biological process: Multidrug resistance
Regulator family: RF01068
Regulog: mini-ykkC - Pseudomonadaceae
